Adenosine Diphosphate
Bos taurus, Comparative Toxicogenomics Database, MeSH D000244

Interactions in context:
- Adenosine Diphosphate analog inhibits the reaction [NT5E protein results in increased chemical synthesis of Adenosine] (PMID 18404487)

Effects on cell and tissue processes:
- Adenosine Diphosphate results in decreased cellular respiration, in Retina, Rod Cell Outer Segment (PMID 25917043)
- [Curcumin co-treated with piperine] promotes the reaction [Adenosine Diphosphate results in decreased cellular respiration], in Retina, Rod Cell Outer Segment (PMID 25917043)
- epigallocatechin gallate promotes the reaction [Adenosine Diphosphate results in decreased cellular respiration], in Retina, Rod Cell Outer Segment (PMID 25917043)
- Quercetin promotes the reaction [Adenosine Diphosphate results in decreased cellular respiration], in Retina, Rod Cell Outer Segment (PMID 25917043)
- Resveratrol promotes the reaction [Adenosine Diphosphate results in decreased cellular respiration], in Retina, Rod Cell Outer Segment (PMID 25917043)
- [Spermine binds to Cardiolipins] promotes the reaction [[Adenosine Diphosphate co-treated with ferrous sulfate] results in increased membrane lipid catabolic process] (PMID 8394269)
